# Alexa-488-telenzepine
Type: synthetic organic

Targets:
1. M1 receptor [CHRM1] (antagonist; pKd 9.3; human; PMID 20133736)
2. M2 receptor [CHRM2] (antagonist; pKi 8.8; human; PMID 23357106)